CAND1 (Homo sapiens): relations recorded in Comparative Toxicogenomics Database
This database curates links between chemicals and genes. Its gene-to-gene pairs are inferred by rule, often only because both genes are linked to the same chemical, so the cited papers may not show a direct effect.

CAND1 has its expression controlled by FGF2 [PMID 37664457].
CAND1 has its state changed by CXCL8 [PMID 25435355, 28238931]; FLOT1 [PMID 22669515, 25895662]; FLOT2 [PMID 22669515, 25895662]; HSPA1A [PMID 25435355, 31730894]; OGA.
CAND1 is affected by (-)-epigallocatechin 3-gallate [PMID 31195006]; 4,4'-sulfonyldiphenol [PMID 34186270]; Bisphenol B [PMID 34186270]; CGP 52608 [PMID 28238834]; FR900359 [PMID 37730182]; Resveratrol [PMID 23557933]; aflatoxin B1 [PMID 30157460]; aristolochic acid A [PMID 33212167]; benzo[a]pyrene [PMID 25435355]; benzo[a]pyrene diol epoxide I [PMID 19150397]; bisphenol A [PMID 33376534, 34186270]; bisphenol F [PMID 34186270]; caffeine [PMID 31195006, 35688186]; carcinogenic agent [PMID 22269147]; cobalt dichloride [PMID 19376846]; dicrotophos [PMID 28302478]; diethylstilbestrol [PMID 36621641]; entinostat [PMID 26272509]; enzyme inhibitor [PMID 23301498]; formaldehyde [PMID 23649840]; hydrogen peroxide [PMID 18951874]; ivermectin [PMID 32959892]; lead diacetate [PMID 22839698]; lead(0) [PMID 19921347]; methylmercury chloride [PMID 28001369].
CAND1 is affected by mutagen [PMID 22269147]; phenylmercury acetate [PMID 26272509]; piroxicam [PMID 21858171]; quercetin [PMID 21632981]; ribonucleotide; silicon dioxide [PMID 25895662]; tert-butyl hydroperoxide [PMID 15336504]; theophylline [PMID 18951874]; valproic acid [PMID 23179753, 24383497, 26272509, 28001369]; zinc protoporphyrin [PMID 22839698].
CAND1 is in a complex with RORA.